ATP2A2 (ATPase sarcoplasmic/endoplasmic reticulum Ca2+ transporting 2)
Homo sapiens, PhosphoSitePlus regulatory sites

Protein type: Cell adhesion; EC 3.6.3.8; Endoplasmic reticulum; Hydrolase; Membrane protein, integral; Membrane protein, multi-pass; Transporter; Transporter, ion channel
UniProt: P16615

Modified sites with a known effect (7):
- K460 ubiquitylation: NVFDTELkGLSKIER | domain Cation_ATPase | function: protein degradation | note: SIGMAR1 interacts with Q615 site and mediates SERCA2 degradation | PMID 35611810
- K464 acetylation: TELKGLSkIERANAC | domain Cation_ATPase | function: enzymatic activity, induced | PMID 29385061
- K480 sumoylation: SVIKQLMkKEFTLEF | domain Cation_ATPase | function: protein stabilization; molecular association, regulation; ubiquitination; enzymatic activity, induced | other binding: Other (induced) | note: induces ATP binding, inhibits ubiquitination | PMID 21900893
- K514 acetylation: SMSKMFVkGAPEGVI | domain Cation_ATPase | function: protein degradation; enzymatic activity, inhibited | note: impairs cardiomyocyte function | PMID 36834924
- K541 ubiquitylation: VPMTSGVkQKIMSVI | function: protein degradation | note: SIGMAR1 interacts with Q615 site and mediates SERCA2 degradation | PMID 35611810
- K585 sumoylation: EDSANFIkYETNLTF | function: protein stabilization; molecular association, regulation; ubiquitination; enzymatic activity, induced | other binding: Other (induced) | note: induces ATP binding, inhibits ubiquitination | PMID 21900893
- S663 phosphorylation: EFDELNPsAQRDACL | function: enzymatic activity, inhibited | process: cell growth, inhibited | note: ,regulates Ca2+ homeostasis | PMID 37291092
